EIF4A1+EIF4A2

Organism: Homo sapiens

Reactions it takes part in:
EIF4EBP1+EIF4E => [Eukaryotic translation initiation factor 4E:EIF4G complex:EIF4A1+EIF4A2]
MAP kinase-interacting serine/threonine-protein kinase 1 (MKNK1) => [Eukaryotic translation initiation factor 4E:EIF4G complex:EIF4A1+EIF4A2]
PPP2CA => [Eukaryotic translation initiation factor 4E:EIF4G complex:EIF4A1+EIF4A2]
PPP2CA + EIF4EBP1+EIF4E + MAP kinase-interacting serine/threonine-protein kinase 1 (MKNK1) => [Eukaryotic translation initiation factor 4E:EIF4G complex:EIF4A1+EIF4A2]
[Eukaryotic translation initiation factor 4E:EIF4G complex:EIF4A1+EIF4A2] + Eukaryotic translation initiation factor 4B (EIF4B) + Cap => [Eukaryotic translation initiation factor 4E:EIF4G complex:EIF4A1+EIF4A2:Eukaryotic translation initiation factor 4B (EIF4B)]
[Eukaryotic translation initiation factor 4E:EIF4G complex:EIF4A1+EIF4A2:Eukaryotic translation initiation factor 4B (EIF4B)] => Secondary Structure Unwinding
[40S ribosomal protein S6 (RPS6):Eukaryotic translation initiation factor 3 subunit A (EIF3A):40S Ribosomal Subunit] + Secondary Structure Unwinding => [Eukaryotic translation initiation factor 4E:EIF4G complex:EIF4A1+EIF4A2:Eukaryotic translation initiation factor 4B (EIF4B):Eukaryotic translation initiation factor 3 subunit A (EIF3A):40S Ribosomal Subunit]
[Eukaryotic translation initiation factor 4E:EIF4G complex:EIF4A1+EIF4A2:Eukaryotic translation initiation factor 4B (EIF4B):Eukaryotic translation initiation factor 3 subunit A (EIF3A):40S Ribosomal Subunit] + 60S Ribosomal Subunit + Elongation factors => Release of Initiation Factors + [40S Ribosomal Subunit:60S Ribosomal Subunit]

Subunits:
Eukaryotic initiation factor 4A-I (EIF4A1, UniProt P60842), EC 3.6.4.13. ATP-dependent RNA helicase which is a subunit of the eIF4F complex involved in cap recognition and is required for mRNA binding to ribosome. In the current model of translation initiation, eIF4A unwinds RNA secondary structures in the 5'-UTR of mRNAs which is necessary to allow efficient binding of the small ribosomal subunit, and subsequent scanning for the initiator codon.
Eukaryotic initiation factor 4A-II (EIF4A2, UniProt Q14240), EC 3.6.4.13. ATP-dependent RNA helicase which is a subunit of the eIF4F complex involved in cap recognition and is required for mRNA binding to ribosome. In the current model of translation initiation, eIF4A unwinds RNA secondary structures in the 5'-UTR of mRNAs which is necessary to allow efficient binding of the small ribosomal subunit, and subsequent scanning for the initiator codon.